ASB1: pathway-derived functional interactions
Reactome functional interaction network. Organism: Homo sapiens.

ASB1 is acted on by [catalysis] COPS2, COPS3, COPS4, COPS5, COPS6, COPS7A, COPS7B, COPS8, GPS1.
ASB1 is functionally linked, without direction, to [same complex, shared input] CAND1, CCDC22, COMMD1, DCUN1D1, NEDD8, UBE2F.
ASB1 is functionally linked, without direction, to [same complex] CUL5, ELOB, ELOC, RNF7.